Organism: Homo sapiens
Source: OmniPath curated lncRNA targets

Targets, direction not stated (3):
- KDM5B (lysine demethylase 5B): lncrnadb; PMID 21874018
- RNF2 (ring finger protein 2): lncrnadb; PMID 21874018
- SUV39H1 (SUV39H1 histone lysine methyltransferase): lncrnadb; PMID 21874018

lncRNA: SNHG3 (small nucleolar RNA host gene 3)
